EC 2.4.1.B82: soyasaponin III glucosyltransferase (BRENDA)
Synonyms: 10G104700, UGT91H9

Protein in Glycine max: SG-3 (A0A0R0HRL5) [Yano 2018]
Natural substrates and products in Glycine max: enzymatic reaction of UGT91H9 is more efficient for soyasaponin Bb' than for Bc'. No donors: UDP-galactose or UDP-glururonate. No acceptors: soyasapogenol B 3-O-monoglucuronide and soyasapogenol B [Yano 2018]; UDP-beta-D-glucose + soyasaponin Bb' -> UDP + soyasaponin I [Yano 2018]; UDP-beta-D-glucose + soyasaponin Bc' -> UDP + soyasaponin Bx [Yano 2018]
Function in Glycine max: physiological function (enzyme is responsible for conjugating the terminal (third) glucose at the C-3 sugar chain of soyasaponins. A double mutant lacking UGT91H9 and UGT91H4 fails to accumulate soyasaponins Ac and betag, and also soyasaponins Ab and alphag, i.e. the third Glc and Rha conjugations are both disabled) [Yano 2018]
Variants in Glycine max: W270* (induction of a premature stop codon mutation results in the absence of a terminal Glc residue on the C-3 sugar chain of soyasaponins) [Yano 2018]
Cloning in Glycine max: expression in Escherichia coli [Yano 2018]
Names used in Glycine max: 10G104700 [Yano 2018]; UGT91H9 [Yano 2018]

References:
[Yano 2018] Yano, R.; Takagi, K.; Tochigi, S.; Fujisawa, Y.; Nomura, Y.; Tsuchinaga, H.; Takahashi, Y.; Takada, Y.; Kaga, A.; Anai, T.; Tsukamoto, C.; Seki, H.; Muranaka, T.; Ishimoto, M. Isolation and characterization of the soybean Sg-3 gene that is involved in genetic variation in sugar chain composition at the C-3 position in soyasaponins (2018), Plant Cell Physiol., 59, 792-805 .